cAMP-specific 3',5'-cyclic phosphodiesterase 4B (gene PDE4B, UniProt Q07343, HMDBP00609, locus 1p31); also called DPDE4, PDE32

Organism: Homo sapiens
EC: 3.1.4.53
Location: Cytoplasmic
General function: Involved in catalytic activity
Specific function: Hydrolyzes the second messenger cAMP, which is a key regulator of many important physiological processes. May be involved in mediating central nervous system effects of therapeutic agents ranging from antidepressants to antiasthmatic and anti-inflammatory agents.
Domains: PDEase_I (PF00233)

Reactions:
Adenosine 3',5'-cyclic phosphate + Water = Adenosine monophosphate (experimental data)
Cyclic AMP + Water = Adenosine monophosphate (experimental data; R00191)
Cyclic GMP + Water = Guanosine monophosphate (experimental data; R01234)

Pathways:
3',5'-cyclic AMP degradation; Morphine addiction (map05032); Purine metabolism (map00230)

Associated metabolites:
Cyclic AMP; Adenosine monophosphate; Cyclic GMP; Guanosine monophosphate; Water; Caffeine (PMID 17139284, 17016423, 17514358); Theophylline (PMID 15639300); Dyphylline (PMID 17139284, 17016423, 225216, 7925603); Pentoxifylline (PMID 17139284, 17016423); Enprofylline (PMID 17139284, 17016423); Ketotifen (PMID 1702263, 16313925); Iloprost (PMID 11551870, 12441759, 12952271, 2461561); Papaverine (PMID 17139284, 17016423, 12646997, 19231363); Theobromine (PMID 11692087, 15095008, 17514358, 18568240); Amrinone (PMID 17139284, 17016423); Ibudilast (PMID 16313925)

Gene Ontology:
Biological process: signal transduction; cAMP catabolic process
Cellular component: nucleus; perinuclear region of cytoplasm; cytosol
Function: hydrolase activity, acting on ester bonds; 3',5'-cyclic-nucleotide phosphodiesterase activity; cyclic-nucleotide phosphodiesterase activity; phosphoric ester hydrolase activity; phosphoric diester hydrolase activity; catalytic activity; hydrolase activity
Molecular function: metal ion binding; 3',5'-cyclic-AMP phosphodiesterase activity
Process: signal transduction; biological regulation; regulation of biological process; regulation of cellular process

References:
PMID 15260978, PMID 8413254, PMID 9371714, PMID 8384210, PMID 10846163, PMID 15003452, PMID 15576036, PMID 15685167, PMID 17727341, PMID 18539455